Type: protein
Organism: Homo sapiens

Targets:
- [this protein] up-regulates NOTCH1 by binding. PMID 10935626
- [this protein] up-regulates NOTCH2 by binding. PMID 11346656

Regulator: MFNG
Identifier: O00587
Protein name: Beta-1,3-N-acetylglucosaminyltransferase manic fringe